# GABARAPL2 (GABA type A receptor associated protein like 2)

Organism: Homo sapiens
Source: PhosphoSitePlus regulatory sites

Modified sites with a known effect (2):
- S87 phosphorylation: VDKTVPQsSLTMGQL | domain ATG8 | function: molecular association, regulation | process: apoptosis, induced | protein binding: ATG4B (disrupted) | note: ; including ATG4A, ATG4C, ATG4D | PMID 31709703
- S88 phosphorylation: DKTVPQSsLTMGQLY | domain ATG8 | function: molecular association, regulation | process: apoptosis, induced | protein binding: ATG4B (disrupted) | note: ; including ATG4A, ATG4C, ATG4D | PMID 31709703

Protein type: Adaptor/scaffold; Autophagy; Microtubule-binding; Ubiquitin-like modifier; Vesicle
UniProt: P60520
